MNXR95342: Acyl-CoA: diacylglycerol acyltransferase (18:3(5Z,9Z,12Z))

Reaction: 1,2-Diacyl-sn-glycerol (1,2-di-(11Z)-octadecenoyl, 18:1(11Z)/18:1(11Z)) + Pinolenyl-coa = Triacylglycerol (18:1(11Z)/18:1(11Z)/18:3(5Z,9Z,12Z)) + CoA
Not balanced or not checked.

The same reaction in each source database:
- BiGG ACOADAGAT18111Z18111Z1835Z9Z12Z (Acyl-CoA: diacylglycerol acyltransferase (18:3(5Z,9Z,12Z))): Coenzyme A + Triacylglycerol (18:1(11Z)/18:1(11Z)/18:3(5Z,9Z,12Z)) = 1,2-Diacyl-sn-glycerol (1,2-di-(11Z)-octadecenoyl, 18:1(11Z)/18:1(11Z)) + Pinolenyl-coa
- ModelSEED rxn34821 (acyl-CoA: diacylglycerol acyltransferase (18:3(5Z,9Z,12Z)); R_ACOADAGAT18111Z18111Z1835Z9Z12Z): 1,2-Diacyl-sn-glycerol (1,2-di-(11Z)-octadecenoyl, 18:1(11Z)/18:1(11Z)) + pinolenyl-coa = CoA + Triacylglycerol (18:1(11Z)/18:1(11Z)/18:3(5Z,9Z,12Z))
